Pentose and glucuronate interconversions (pathway)

ModelSEED model template for fungi. Each reaction is followed by the functional roles that bring it into a model.

H2O + NADP + 2,5-Dioxopentanoate => NADPH + 2-Oxoglutarate + 2 H+ (rxn00196; conditional)
  requires: 2-ketoglutaric semialdehyde dehydrogenase (EC 1.2.1.26) OR Ketoglutarate semialdehyde dehydrogenase (EC 1.2.1.26)
H2O + 2 NAD + UDP-glucose <=> 2 NADH + 3 H+ + UDPglucuronate (rxn00211; conditional)
  requires: UDP-glucose dehydrogenase (EC 1.1.1.22) OR UDP-glucose 6-dehydrogenase (EC 1.1.1.22)
UDPglucuronate + ROH <=> UDP + H+ + Glucuronide (rxn14014; conditional)
H2O + Glucuronide <=> Alcohol + Glucuronate (rxn06005; conditional)
ATP + Glucuronate <=> ADP + H+ + 1-Phospho-alpha-D-glucuronate (rxn01076; conditional)
UTP + H+ + 1-Phospho-alpha-D-glucuronate <=> PPi + UDPglucuronate (rxn01005; conditional)
UTP + H+ + Glucose-1-phosphate <=> PPi + UDP-glucose (rxn00213; conditional)
  requires: UTP--glucose-1-phosphate uridylyltransferase (EC 2.7.7.9)
NADP + Xylitol <=> NADPH + H+ + Xylose (rxn01043; conditional)
  requires: aldehyde reductase (EC 1.1.1.21)
NAD + Xylose <=> NADH + H+ + D-Xylonolactone (rxn01041; conditional)
  requires: D-xylose 1-dehydrogenase (EC 1.1.1.175) OR aldose 1-dehydrogenase (EC 1.1.1.121)
H2O + D-Xylonolactone => H+ + D-Xylonate (rxn01751; conditional)
  requires: Xylonolactonase (EC 3.1.1.68)
D-Xylonate => H2O + 2-Dehydro-3-deoxy-D-pentonate (rxn01753; conditional)
  requires: Xylonate dehydratase (EC 4.2.1.82) OR xylonate dehydratase (EC 4.2.1.82)
2-Dehydro-3-deoxy-D-pentonate <=> Pyruvate + Glycolaldehyde (rxn01306; conditional)
  requires: 2-dehydro-3-deoxy-D-pentonate aldolase (EC 4.1.2.28)
L-Xylulose 1-phosphate <=> Glycerone-phosphate + Glycolaldehyde (rxn01308; conditional)
NADP + Gulonate <=> NADPH + H+ + Glucuronate (rxn01079; conditional)
  requires: glucuronate reductase (EC 1.1.1.19)
Glucuronate <=> D-Fructuronate (rxn01080; conditional)
  requires: Uronate isomerase (EC 5.3.1.12)
NAD + D-Mannonate <=> NADH + H+ + D-Fructuronate (rxn01775; conditional)
  requires: D-mannonate oxidoreductase (EC 1.1.1.57) OR fructuronate reductase (EC 1.1.1.57)
NAD + Ribitol 5-phosphate <=> NADH + H+ + D-Ribulose5-phosphate (rxn01112; conditional)
  requires: ribitol-5-phosphate 2-dehydrogenase (EC 1.1.1.137)
D-Ribulose5-phosphate <=> D-Xylulose5-phosphate (rxn01116; conditional)
  requires: Ribulose-phosphate 3-epimerase (EC 5.1.3.1)
ATP + D-Lyxulose <=> ADP + H+ + D-Xylulose5-phosphate (rxn01199; conditional)
  requires: Xylulose kinase (EC 2.7.1.17)
L-ribulose-5-phosphate <=> D-Xylulose5-phosphate (rxn04082; conditional)
  requires: L-ribulose-5-phosphate 4-epimerase (EC 5.1.3.4)
NADP + Ribitol 5-phosphate <=> NADPH + H+ + D-Ribulose5-phosphate (rxn01113; conditional)
  requires: ribitol-5-phosphate 2-dehydrogenase (EC 1.1.1.137)
ATP + D-Ribulose <=> ADP + H+ + D-Ribulose5-phosphate (rxn01114; conditional)
  requires: Ribulokinase (EC 2.7.1.16) OR D-ribulokinase (EC 2.7.1.47)
D-Altronate => H2O + 2-keto-3-deoxygluconate (rxn01122; conditional)
  requires: Altronate hydrolase (EC 4.2.1.7)
NAD + 2-keto-3-deoxygluconate <=> NADH + H+ + 2,5-Diketo-3-deoxy-D-gluconate (rxn01124; conditional)
  requires: 2-deoxy-D-gluconate 3-dehydrogenase (EC 1.1.1.125) OR 2-dehydro-3-deoxy-D-gluconate 5-dehydrogenase (EC 1.1.1.127)
5-Dehydro-4-deoxy-D-glucuronate <=> 2,5-Diketo-3-deoxy-D-gluconate (rxn03043; conditional)
NAD + L-Lyxitol <=> NADH + H+ + L-Arabinose (rxn01290; conditional)
  requires: aldehyde reductase (EC 1.1.1.21)
L-Arabinose <=> L-Ribulose (rxn01292; conditional)
  requires: L-arabinose isomerase (EC 5.3.1.4)
ATP + L-Ribulose <=> ADP + H+ + L-ribulose-5-phosphate (rxn01763; conditional)
  requires: Ribulokinase (EC 2.7.1.16)
L-ribulose-5-phosphate <=> L-Xylulose 5-phosphate (rxn02321; conditional)
  requires: L-ribulose-5-phosphate 3-epimerase UlaE (EC 5.1.3.22) (L-ascorbate utilization protein E)
ATP + L-Lyxulose <=> ADP + H+ + L-Xylulose 5-phosphate (rxn01389; conditional)
  requires: L-xylulokinase (EC 2.7.1.53)
NADP + L-Lyxitol <=> NADPH + H+ + L-Arabinose (rxn01291; conditional)
  requires: oxidoreductase of aldo/keto reductase family, subgroup 1 OR aldehyde reductase (EC 1.1.1.21)
2 Cytochrome c3+ + Ribitol <=> 2 Cytochrome c2+ + D-Ribulose (rxn01382; conditional)
  requires: mannitol dehydrogenase (cytochrome) (EC 1.1.2.2)
NAD + Ribitol <=> NADH + H+ + D-Ribulose (rxn01383; conditional)
  requires: Ribitol 2-dehydrogenase (EC 1.1.1.56) OR ribitol 2-dehydrogenase (EC 1.1.1.56)
NAD + D-Lyxitol <=> NADH + H+ + D-Ribulose (rxn04932; conditional)
  requires: D-arabinitol 2-dehydrogenase (EC 1.1.1.250)
NADP + D-Lyxitol <=> NADPH + H+ + D-Ribulose (rxn04942; conditional)
  requires: D-arabinitol dehydrogenase (NADP+) (EC 1.1.1.287)
NAD + Xylitol <=> NADH + H+ + D-Lyxulose (rxn01385; conditional)
  requires: Xylitol dehydrogenase (EC 1.1.1.9) OR D-xylulose reductase (EC 1.1.1.9)
D-Lyxulose <=> D-Lyxose (rxn01386; conditional)
  requires: D-lyxose ketol-isomerase (EC 5.3.1.15)
NAD + L-Lyxitol <=> NADH + H+ + L-Lyxulose (rxn01391; conditional)
  requires: L-arabinitol 4-dehydrogenase (EC 1.1.1.12)
ATP + L-Lyxulose <=> ADP + H+ + L-Xylulose 1-phosphate (rxn01390; conditional)
  requires: Rhamnulokinase (EC 2.7.1.5)
NADP + Xylitol <=> NADPH + H+ + L-Lyxulose (rxn01392; conditional)
  requires: L-xylulose reductase (EC 1.1.1.10)
L-Lyxulose <=> L-Lyxose (rxn01394; conditional)
NAD + L-Lyxitol <=> NADH + H+ + L-Ribulose (rxn01764; conditional)
  requires: L-arabinitol 2-dehydrogenase (EC 1.1.1.13)
NAD + D-Altronate <=> NADH + H+ + D-Tagaturonate (rxn01857; conditional)
  requires: Altronate oxidoreductase (EC 1.1.1.58) OR tagaturonate reductase (EC 1.1.1.58)
D-Galacturonate <=> D-Tagaturonate (rxn01457; conditional)
  requires: Uronate isomerase (EC 5.3.1.12)
NAD + Gulonate <=> NADH + H+ + 3-Dehydro-L-gulonate (rxn01913; conditional)
  requires: L-gulonate 3-dehydrogenase (EC 1.1.1.45)
H+ + 3-Dehydro-L-gulonate <=> CO2 + L-Lyxulose (rxn01393; conditional)
NAD + Xylitol <=> NADH + H+ + L-Lyxulose (rxn04064; conditional)
  requires: D-iditol 2-dehydrogenase (EC 1.1.1.15)
CTP + H+ + Ribitol 5-phosphate <=> PPi + CDP-ribitol (rxn02089; conditional)
4-(4-Deoxy-alpha-D-gluc-4-enuronosyl)-D-galacturonate <=> 2 5-Dehydro-4-deoxy-D-glucuronate (rxn03042; conditional)
  requires: oligogalacturonide lyase (EC 4.2.2.6)
NAD + D-Lyxitol <=> NADH + H+ + D-Lyxulose (rxn03883; conditional)
  requires: D-arabinitol 4-dehydrogenase (EC 1.1.1.11)
NADP + D-Lyxitol <=> NADPH + H+ + D-Lyxulose (rxn04941; conditional)
  requires: D-arabinitol dehydrogenase (NADP+) (EC 1.1.1.287)
Xylose <=> D-Lyxulose (rxn01044; conditional)
  requires: Xylose isomerase (EC 5.3.1.5)
D-Mannonate => H2O + 2-keto-3-deoxygluconate (rxn03885; conditional)
  requires: Mannonate dehydratase (EC 4.2.1.8)
H2O + Digalacturonate <=> 2 D-Galacturonate (rxn05122; conditional)
NADP + L-Galactonate <=> NADPH + H+ + D-Galacturonate (rxn07491; gapfilling)
NADPH + H+ + L-Glycerose <=> NADP + Glycerol (rxn09954; gapfilling)
NADP + Xylose <=> NADPH + H+ + D-Xylonolactone (rxn01042; conditional)
  requires: D-xylose 1-dehydrogenase (NADP+) (EC 1.1.1.179)
NAD + 3-Dehydro-L-gulonate <=> NADH + H+ + 2,3-Dioxo-L-gulonate (rxn01911; conditional)
  requires: 3-dehydro-L-gulonate 2-dehydrogenase (EC 1.1.1.130)
H2O + 2,3-Dioxo-L-gulonate <=> CO2 + L-Xylonate (rxn03111; conditional)
NADP + 3-Dehydro-L-gulonate <=> NADPH + H+ + 2,3-Dioxo-L-gulonate (rxn01912; conditional)
  requires: 3-dehydro-L-gulonate 2-dehydrogenase (EC 1.1.1.130)
H2O + 2,3-Dioxo-L-gulonate <=> CO2 + L-Lyxonate (rxn03274; conditional)
H+ + 3-keto-L-gulonate-6-phosphate => CO2 + L-Xylulose 5-phosphate (rxn04928; conditional)
  requires: 3-keto-L-gulonate-6-phosphate decarboxylase UlaD (EC 4.1.1.85) (L-ascorbate utilization protein D)
ATP + 3-Dehydro-L-gulonate <=> ADP + H+ + 3-keto-L-gulonate-6-phosphate (rxn04930; conditional)
  requires: L-xylulokinase (EC 2.7.1.53)